Automatic matches of the figure's words to Homo sapiens gene names (unchecked): IL15RA, CXCR3, CXCL11, CXCL9, GZMB, SQLE

Caption: The mechanisms underlying enhanced immunotherapy efficacy through exercise. (A) The antitumor effects of exercise depend on IL-15 signaling pathway, thus enhancing the sensitivity of pancreatic tumor cells to immunotherapy. (B) Exercise increases the infiltration of CD8+ T cells through the CXCL9 or CXCL11/CXCR3 signaling pathway. (C) Exercise influences multiple transcriptional pathways, including promotion of vascular branching and normal vasoconstriction, which improves hypoxia in TME and enhances the efficiency of drug transport. Meanwhile, hypoxia-related transcription pathways are also inhibited, thereby reducing anaerobic glycolysis. (D) Exercise inhibited the expression of SQLE in lipid metabolism and reversed the TME. Simultaneously, a negative correlation was observed between the expression of SQLE and the immunotherapy efficacy. M1, M1 macrophage; TIME, tumor immune microenvironment; CTLA-4, cytotoxic T-lymphocyte-associated protein 4
Paper: Crosstalk between Exercise and Immunotherapy: Current Understanding and Future Directions. Jiwei Liu, et al. Research (Wash D C). 2024 Apr 25;7(NA). PMC11045263, F1
Pathway figure: Mechanisms underlying enhanced immunotherapy efficacy through exercise
